MNXR184264: D-tryptophan N-acetyltransferase

Reaction: acetyl-CoA (MNXM1104266) + D-tryptophan (MNXM1373) = CoA (MNXM727276)
Not balanced or not checked.
Compounds:
- acetyl-CoA (MNXM1104266; chebi:57288), C23H34N7O17P3S, charge -4, SMILES CC(=O)SCCNC(=O)CCNC(=O)[C@H](O)C(C)(C)COP(=O)([O-])OP(=O)([O-])OC[C@H]1O[C@@H](N2C=NC3=C2N=CN=C3N)[C@H](O)[C@@H]1OP(=O)([O-])[O-]
- D-tryptophan (MNXM1373; chebi:57719), C11H12N2O2, charge 0, SMILES [NH3+][C@H](CC1=CNC2=C1C=CC=C2)C(=O)[O-]
- CoA (MNXM727276; chebi:57287), C21H32N7O16P3S, charge -4, SMILES CC(C)(COP(=O)([O-])OP(=O)([O-])OC[C@H]1O[C@@H](N2C=NC3=C2N=CN=C3N)[C@H](O)[C@@H]1OP(=O)([O-])[O-])[C@@H](O)C(=O)NCCC(=O)NCCS
EC numbers: 2.3.1.34 (D-tryptophan N-acetyltransferase)

The same reaction in each source database:
- ModelSEED rxn41824: Acetyl-CoA + D-Tryptophan = CoA + H+
